Succinyl-CoA (cpd00078) in ModelSEED biochemistry

formula C25H35N7O19P3S, charge -5, mass 863.0; SMILES CC(C)(COP(=O)([O-])OP(=O)([O-])OC[C@H]1O[C@@H](n2cnc3c(N)ncnc32)[C@H](O)[C@@H]1OP(=O)([O-])[O-])[C@@H](O)C(=O)NCCC(=O)NCCSC(=O)CCC(=O)[O-]; InChIKey VNOYUJKHFWYWIR-ITIYDSSPSA-I

Synonyms: 3'-phosphoadenosine 5'-{3-[(3R)-4-{[3-({2-[(3-carboxypropanoyl)sulfanyl]ethyl}amino)-3-oxopropyl]amino}-3-hydroxy-2,2-dimethyl-4-oxobutyl] dihydrogen diphosphate}; 3'-phosphonatoadenosine 5'-{3-[(3R)-4-{[3-({2-[(3-carboxylatopropanoyl)sulfanyl]ethyl}amino)-3-oxopropyl]amino}-3-hydroxy-2,2-dimethyl-4-oxobutyl]diphosphate}; Coenzyme A, S-(hydrogen butanedioate); S-(3-carboxy-propionyl)-CoA(5-); S-(hydrogen succinyl)CoA(5-); SuccCoA; Succinyl coenzyme A; suc-CoA

KEGG C00091; MetaCyc SUC-COA; ChEBI 57292; BiGG succoa

Formed in:
- NADP + CoA + 2-Oxoglutarate <=> NADPH + CO2 + Succinyl-CoA (rxn00197, EC 1.2.1.52)
- ATP + CoA + Succinate <=> ADP + Phosphate + Succinyl-CoA (rxn00285, EC 6.2.1.5)
- CoA + Succinate + GTP <=> Phosphate + GDP + Succinyl-CoA (rxn00306, EC 6.2.1.4)
- CoA + Succinate + ITP <=> Phosphate + Succinyl-CoA + IDP (rxn00520, EC 6.2.1.4)
- L-methylmalonyl-CoA <=> Succinyl-CoA (rxn00602, EC 5.4.99.2)
- CoA + Benzoylsuccinyl-CoA <=> Succinyl-CoA + Benzoyl-CoA (rxn03867, EC 2.3.1.-, 2.3.1.M17)
- CoA + Naphthyl-2-oxomethyl-succinyl-CoA <=> Succinyl-CoA + 2-Naphthoyl-CoA (rxn04717, EC 2.3.1.-)
- NAD + CoA + 2-Oxoglutarate <=> NADH + CO2 + Succinyl-CoA (rxn08094, EC 1.2.1.M9, 1.2.4.2)
- Succinate + Propionyl-CoA <=> Succinyl-CoA + Propionate (rxn09174, EC 2.8.3.-)
- CoA + 2-Oxoglutarate + 2 ferredoxin (oxidized) 2[4Fe-4S] <=> CO2 + H+ + Succinyl-CoA + 2 ferredoxin (reduced) 2[4Fe-4S] (rxn10585)
- CoA + 2-Oxoglutarate + 2 Oxidized-ferredoxins <=> CO2 + H+ + Succinyl-CoA + 2 Reduced-ferredoxins (rxn17399, EC 1.2.7.3)
- Acetyl-CoA + Succinate <=> Acetate + Succinyl-CoA (rxn25164, EC 2.8.3.18)
- H2O + CoA + (3-methylphenyl)itaconyl-CoA + Acceptor <=> Succinyl-CoA + 3-methylbenzoyl-CoA + Donor-H2 (rxn25579)
- (R)-2-Methyl-3-oxopropanoyl-CoA <=> H+ + Succinyl-CoA (rxn30316)
- NAD [inside] + CoA [inside] + 2-Oxoglutarate [inside] <=> NADH [inside] + CO2 [outside] + Succinyl-CoA [outside] (rxn30621)
- Succinyl-CoA [inside] <=> Succinyl-CoA [outside] (rxn31552)
- Succinate + Formyl-CoA <=> Formate + Succinyl-CoA (rxn41691, EC 2.8.3.16)
- CoA + 2-Oxoglutarate + 2 oxidized [2Fe-2S]-[ferredoxin] <=> CO2 + H+ + Succinyl-CoA + 2 reduced [2Fe-2S]-[ferredoxin] (rxn49129)
- 2 CoA => 2 Succinyl-CoA + a cyclic beta-1,2-glucan (rxn60044)
- Acetyl-CoA + 3-Oxoadipate <=> Succinyl-CoA + Acetoacetate (rxn60386)
Consumed in:
- Succinyl-CoA + L-Malate <=> Succinate + Malyl-CoA (rxn00286, EC 2.8.3.-, 2.8.3.22)
- H2O + Succinyl-CoA => CoA + Succinate + H+ (rxn00287, EC 3.1.2.3)
- Succinyl-CoA + Acetoacetate <=> Succinate + Acetoacetyl-CoA (rxn00290, EC 2.8.3.5)
- Acetyl-CoA + Succinyl-CoA <=> CoA + 3-Oxoadipyl-CoA (rxn00598, EC 2.3.1.-, 2.3.1.16)
- Glycine + H+ + Succinyl-CoA <=> CoA + CO2 + 5-Aminolevulinate (rxn00599, EC 2.3.1.37)
- Glycine + Succinyl-CoA <=> CoA + 2-Amino-3-oxoadipate (rxn00600, EC 2.3.1.37)
- L-Arginine + Succinyl-CoA => CoA + H+ + N2-Succinyl-L-arginine (rxn00601, EC 2.3.1.109)
- Succinyl-CoA + Oxalate <=> Succinate + Oxalyl-CoA (rxn01136, EC 2.8.3.2)
- Succinyl-CoA + L-Homoserine => CoA + O-Succinyl-L-homoserine (rxn01304, EC 2.3.1.46)
- Succinyl-CoA + Meglutol <=> Succinate + HMG-CoA (rxn01503, EC 2.8.3.13)
- Succinyl-CoA + Itaconate <=> Succinate + Itaconyl-CoA (rxn01734, EC 2.8.3.20, 2.8.3.7)
- Succinyl-CoA + Dihydrolipoamide <=> CoA + S-Succinyldihydrolipoamide (rxn01872, EC 2.3.1.61)
- Succinyl-CoA + Citramalate <=> Succinate + Citramalyl-CoA (rxn02121, EC 2.8.3.7)
- Succinyl-CoA + 3-Oxoadipate <=> Succinate + 3-Oxoadipyl-CoA (rxn02143, EC 2.8.3.6)
- Succinyl-CoA + S-Citramalate <=> Succinate + L-Citramalyl-CoA (rxn02258, EC 2.8.3.7)
- H2O + Succinyl-CoA + tetrahydrodipicolinate <=> CoA + N-Succinyl-L-2-amino-6-oxopimelate (rxn03031, EC 2.3.1.117)
- Succinyl-CoA + Benzylsuccinate <=> Succinate + Benzylsuccinyl-CoA (rxn03868, EC 2.8.3.15)
- Succinyl-CoA + Naphthyl-2-methyl-succinic acid <=> Succinate + Naphthyl-2-methyl-succinyl-CoA (rxn04713, EC 2.8.3.-)
- CO2 + H+ + Succinyl-CoA + Reducedferredoxin <=> CoA + 2-Oxoglutarate + Oxidizedferredoxin (rxn05939, EC 1.2.7.3)
- Succinyl-CoA + 3-Oxo acid <=> Succinate + 3-Oxoacyl-CoA (rxn06039, EC 2.8.3.5)
- Succinyl-CoA + delta1-Piperideine-6-L-carboxylate => CoA + N-Succinyl-L-2-amino-6-oxopimelate (rxn11294)
- CO2 + H+ + Succinyl-CoA + 2 Reducedferredoxin <=> CoA + 2-Oxoglutarate + 2 Oxidizedferredoxin (rxn14048, EC 1.2.7.3)
- NADPH + H+ + Succinyl-CoA <=> NADP + CoA + 4-Oxobutanoate (rxn16140, EC 1.2.1.76)
- Succinyl-CoA + 3-Oxo acid <=> Succinate + 3-KETOACYL-COA (rxn17769, EC 2.8.3.5)
- Succinyl-CoA + 4-Methyl-3-oxoadipate <=> Succinate + 4-methyl-3-ketoadipyl-CoA (rxn20844, EC 2.8.3.6)
- Succinyl-CoA + 1-amino-5-hydroxyaminopentane <=> CoA + 3-[(5-aminopentyl)hydroxycarbamoyl] propanoate (rxn21295)
- Succinyl-CoA + N-hydroxyputrescine <=> CoA + N-hydroxy-N-succinyl-putrescine (rxn21307)
- Succinyl-CoA + Mesaconate <=> Succinate + Mesaconyl-CoA (rxn22497)
- Ornithine + Succinyl-CoA <=> CoA + H+ + N2-Succinyl-L-ornithine (rxn24306, EC 2.3.1.109)
- Succinyl-CoA + D-Citramalate <=> Succinate + (R)-citramalyl-CoA (rxn25272)
- Succinyl-CoA + (3-methylbenzyl)succinate <=> Succinate + (3-methylbenzyl)succinyl-CoA (rxn25563)
- Succinyl-CoA + Oxo-glutarate-dehydrogenase-DH-lipoyl <=> CoA + Oxo-glutarate-dehydro-suc-DH-lipoyl (rxn25982, EC 2.3.1.61)
- ADP [inside] + Phosphate [inside] + Succinyl-CoA [inside] <=> ATP [inside] + CoA [outside] + Succinate [outside] (rxn31087)
- Succinyl-CoA + Enzyme N6-(dihydrolipoyl)lysine <=> CoA + [Dihydrolipoyllysine-residue succinyltransferase] S-succinyldihydrolipoyllysine (rxn31235, EC 2.3.1.61)
- ADP + Succinyl-CoA => ATP + CoA + Succinate (rxn33854, EC 6.2.1.5)
- GDP + Succinyl-CoA => CoA + Succinate + GTP (rxn33855, EC 6.2.1.4)
- Succinyl-CoA + D-Citramalate <=> Succinate + (3R)-Citramalyl-CoA (rxn40388, EC 2.8.3.20)
- Succinyl-CoA + D-Malate <=> Succinate + (R)-Malyl-CoA (rxn40389)
- Succinyl-CoA + Citramalate <=> Succinate + CPD-15844 (rxn40728, EC 2.8.3.22)
- Succinyl-CoA + Glutarate <=> Succinate + Glutaryl-CoA (rxn43527)
- Succinyl-CoA + D-Malate <=> Succinate + (2R)-4-malyl-CoA (rxn44317)
- Succinyl-CoA + Propionyl-CoA <=> CoA + 5-carboxy-2-methyl-3-oxopentanoyl-CoA (rxn47297)
- Succinyl-CoA + (R)-N(6)-dihydrolipoyl-L-lysyl-[2-oxoglutarate dehydrogenase complex component E2] <=> CoA + (R)-N(6)-(S(8)-succinyldihydrolipoyl)-L-lysyl-[2-oxoglutarate dehydrogenase complex component E2] (rxn48966)
- Succinyl-CoA + L-lysyl-[protein] <=> CoA + H+ + N(6)-succinyl-L-lysyl-[protein] (rxn49047)
- L-Serine + Succinyl-CoA <=> CoA + O-succinyl-L-serine (rxn53365)
- H2O + Succinyl-CoA => Adenosine 3-5-bisphosphate + 2 H+ + succinyl-4'-phosphopantetheine (rxn56323)
- Succinyl-CoA + phenylsuccinate <=> Succinate + 2-phenylsuccinyl-CoA (rxn56775)
- Succinyl-CoA + phenylsuccinate <=> Succinate + 3-phenylsuccinyl-CoA (rxn56776)
- Succinyl-CoA + (S)-2-benzylsuccinate <=> Succinate + (S)-benzylsuccinyl-CoA (rxn56777)
- Succinyl-CoA + Indoleacetate <=> Succinate + S-2-(Indol-3-yl)acetyl-CoA (rxn56778)
- Succinyl-CoA + 2-indolinone-3-acetate <=> Succinate + (2-oxoindol-3-yl)acetyl-CoA (rxn56782)
- Succinyl-CoA + (2-aminophenyl)succinate <=> Succinate + 2-(2-aminophenyl)succinyl-CoA (rxn56783)
- Succinyl-CoA + (2-aminophenyl)succinate <=> Succinate + 3-(2-aminophenyl)succinyl-CoA (rxn56784)
- Succinyl-CoA + beta-D-Glc-(1->3)-beta-D-Glc-(1->6)-beta-D-Glc-(1->6)-beta-D-Glc-(1->4)-6-O-acetyl-beta-D-Glc-(1->4)-beta-D-Glc-(1->3)-alpha-D-Gal-PP-Und <=> CoA + 6-O-succinoyl-beta-D-Glc-(1->3)-beta-D-Glc-(1->6)-beta-D-Glc-(1->6)-beta-D-Glc-(1->4)-6-O-acetyl-beta-D-Glc-(1->4)-beta-D-Glc-(1->3)-alpha-D-Gal-PP-Und (rxn57287)